NAD Metabolism in Zea mays
Subsystem of Published model iRS1563, a genome-scale metabolic model of Zea mays. It holds 1 reaction and 9 genes.
The model file names no subsystems; reactions are grouped by the subsystem or pathway that their identifiers have in BiGG, VMH, KEGG or MetaCyc, so a group may be only a fragment of its pathway.

- beta-Alanine <-> Pyridine-2,3-dicarboxylate in the cytoplasm. rxn00664, encoded by LOC100193858 [GRMZM2G048762] and LOC103649516 [GRMZM2G018923] and LOC103651634 [GRMZM2G021422] and LOC100279297 [GRMZM2G092190] and GRMZM2G119241 and LOC100282615 [GRMZM2G051262] and LOC100192477 [GRMZM2G000937] and LOC100192061 [GRMZM2G100652] and LOC100382339 [GRMZM2G465764].